# ZntR regulon

Organism: Vibrio salmonicida LFI1238
Source: RegPrecise 3
Regulator type: Transcription factor
Regulation mode: activator
Size: 1 genes in 1 operons
Method: comparative genomics reconstruction; positions are relative to the first gene's start codon

Regulated operons:
Operon zntA
  Site: ACCTTAGAGTTAACTCTAAGGT at -74 (score 6.7)
  zntA (VSAL_I2067): Lead, cadmium, zinc and mercury transporting ATPase (EC 3.6.3.3) (EC 3.6.3.5)

Biological process: Zinc resistance
Effector: Zinc ion, (Zn2+)
Regulator family: MerR
Regulator locus tag: VSAL_I2841
Regulog: ZntR - Vibrionales
